Organism: Escherichia coli O139:H28 (strain E24377A / ETEC)

Sub-pathway: CMP-3-deoxy-D-manno-octulosonate from 3-deoxy-D-manno-octulosonate and CTP
Step 1 of 1: 3-deoxy-manno-octulosonate cytidylyltransferase, gene kdsB (EcE24377A_1016), UniProt A7ZK07, EC 2.7.7.38
  3-deoxy-alpha-D-manno-oct-2-ulosonate + CTP = CMP-3-deoxy-beta-D-manno-octulosonate + diphosphate [RHEA:23448]
  Location: Cytoplasm
  Evidence for the pathway: by sequence model

Pathway: CMP-3-deoxy-D-manno-octulosonate biosynthesis (nucleotide-sugar biosynthesis) in Escherichia coli O139:H28 (strain E24377A / ETEC).
